Compound: Cefoxitin sodium
KEGG compound C08106

## Properties
  Formula: C16H16N3O7S2. Na
  Exact mass: 449.0327
  Mol weight: 449.44

## Comment
  Same as: D00913

## Cross-references
  CAS: 33564-30-6
  PubChem: 10306
  ChEBI: 3501
  NIKKAJI: J17.424F
